Pathway figure: BRM pathways supporting local IgE responses
Paper: Multiple roads to IgE memory: A pluralistic model of IgE immunity. Shweta Chaudhary, et al. Cell Rep. 2026 May 26;45(5). PMC13234847, F3

Caption: Recurrent allergen exposure can trigger IgE recall responses within peripheral tissues such as the lung, where resident memory B cells (BRMs) and local T helper cells operate within inducible tertiary lymphoid organs (TLOs), such as iBALT. Three non-mutually exclusive models may sustain local IgE immunity: (A) resident IgG1+ memory reservoir model: IgG1+ BRMs receive IL-4/IL-13 from memory Th2/Tfh cells, undergo secondary class switching to IgE, and generate IgE+ antibody-secreting cells (ASCs). (B) Resident IgE+ memory reservoir model: tissue-resident IgE+ BRMs differentiate into IgE+ ASCs upon allergen rechallenge. (C) De novo IgE induction model: naive allergen-specific B cells recruited into iBALT undergo IgE class-switch recombination and differentiate into de novo IgE+ ASCs in response to local memory Th2/Tfh-derived cytokines
